Reaction: H+ + NADPH + O2 + Testosterone <-> H2O + NADP+ + 2-Hydroxytestosterone (SABIO-RK)

Homo sapiens: cholesterol 24-hydroxylase (EC 1.14.14.25), CYP46A1 (Q9Y6A2). Source: Broad substrate specificity of human cytochrome P450 46A1 which initiates cholesterol degradation in the brain (PMID 14640697).
  - Testosterone + O2 + H+ + NADPH => H2O + 2-Hydroxytestosterone + NADP+; tissue brain; rate law Michaelis-Menten; recombinant; pH 7.2, 37 °C; concentration(unknown compound) 5e-07 M, concentration(Testosterone) 0.0001 M, concentration(NADPH) 0.001 M, kcat 0.02183 mol s^-1 mol^-1